bisphenol A diglycidyl ether
Mus musculus, Comparative Toxicogenomics Database, MeSH C019273

Bisphenol A diglycidyl ether affects the splicing of mRNA:
- Abl1, Ago4, Alkbh1, Anapc1, Aspm, Atm, Atr, Bub1, Bub1b, Ccne1, Cdc20, Cdc45, Cdc5l, Cdc7, Cenph, Cep164, Cep63, Cit, Cntd1, Csnk2a1, Dclre1a, Ddx11, Dmc1, Ercc6l2, Espl1, Eya1, Fancd2, Fanci, Gins4, Gtf2h1, Hdac9, Hecw2, Helq, Hfm1, Hira, Huwe1, Ino80, Kdm2a, Kif4, Lrrk1, Marf1, Mau2, Mcmdc2, Mlh1, Mms19, Msto1, Nabp1, Ncapd3, Ndc1, Neil1, Nhej1, Nipbl, Npas2, Npm1, Nsun2, Otub1, Parp9, Pibf1, Pif1, Plcb1, Pms2, Pogz, Pold2, Poli, Prkdc, Psmc3ip, Psrc1, Pttg1, Pum1, Rad51, Rad52, Rag1, Rbbp8, Rbm17, Rev1, Rif1, Rtel1, Setdb2, Setx, Shprh, Smc1b, Smc4, Spag5, Sprtn, Srpk1, Sun1, Supt16, Sycp2, Taok1, Taok3, Tdrd9, Thoc1, Ticrr, Top2b, Top3b, Top6bl, Topaz1, Tpr, Ube2t, Ubr2, Uchl5, Uimc1, Upf1, Usp28, Usp3, Usp47, Usp9x, Wrn, Xpc, Zw10, Zwint (PMID 36464114)

Bisphenol A diglycidyl ether affects the expression of mRNA:
- Ehmt2, Fzd1, Hormad1, Hormad2, Klf4, Meiob, Pitx2, Sox2, Stra8, Sycp1, Tet1 (PMID 36464114)

Bisphenol A diglycidyl ether results in increased expression of mRNA:
- Adipoq, Fabp4, Lep, Lpl (PMID 22763116)
- Nr4a1, Star (PMID 18525235)
- Pparg (PMID 11991651)

Bisphenol A diglycidyl ether results in decreased expression of mRNA:
- Bglap (PMID 16972249)
- Dlk1 (PMID 22763116)

Bisphenol A diglycidyl ether results in increased expression of protein:
- Nr4a1 (PMID 18525235)

Bisphenol A diglycidyl ether binds to protein modified form:
- Ppara (PMID 28411541)

Interactions in context:
- bisphenol A diglycidyl ether inhibits the reaction [Lisinopril inhibits the reaction [Streptozocin results in increased activity of ACHE protein]] (PMID 23060470)
- bisphenol A diglycidyl ether inhibits the reaction [Plant Extracts inhibits the reaction [Aluminum Chloride results in increased expression of ACHE]] (PMID 25940660)
- bisphenol A diglycidyl ether inhibits the reaction [Telmisartan inhibits the reaction [Streptozocin results in increased activity of ACHE protein]] (PMID 23060470)
- bisphenol A diglycidyl ether affects the reaction [[cobaltous chloride co-treated with lipopolysaccharide, E coli O55-B5 co-treated with Phloretin] results in increased expression of ADIPOQ mRNA] (PMID 32408695)
- bisphenol A diglycidyl ether affects the reaction [[cobaltous chloride co-treated with Phloretin] affects the expression of ADIPOQ mRNA] (PMID 32408695)
- bisphenol A diglycidyl ether affects the reaction [[cobaltous chloride co-treated with Phlorhizin] affects the expression of ADIPOQ mRNA] (PMID 32408695)
- bisphenol A diglycidyl ether affects the reaction [[lipopolysaccharide, E coli O55-B5 co-treated with Phloretin] affects the expression of ADIPOQ mRNA] (PMID 32408695)
- bisphenol A diglycidyl ether affects the reaction [[lipopolysaccharide, E coli O55-B5 co-treated with Phlorhizin] affects the expression of ADIPOQ mRNA] (PMID 32408695)
- [bisphenol A diglycidyl ether co-treated with Cytarabine] results in decreased expression of ADIPOQ mRNA (PMID 23264188)
- bisphenol A diglycidyl ether inhibits the reaction [butylparaben results in increased expression of ADIPOQ mRNA] (PMID 22956630)
- bisphenol A diglycidyl ether inhibits the reaction [Docosahexaenoic Acids results in increased secretion of ADIPOQ protein] (PMID 21164549)
- bisphenol A diglycidyl ether inhibits the reaction [Fish Oils results in increased secretion of ADIPOQ protein] (PMID 16567512)
- bisphenol A diglycidyl ether inhibits the reaction [Palmitates results in increased secretion of ADIPOQ protein] (PMID 18303122)
- bisphenol A diglycidyl ether inhibits the reaction [Phloretin inhibits the reaction [[cobaltous chloride co-treated with lipopolysaccharide, E coli O55-B5] results in decreased secretion of ADIPOQ protein]] (PMID 32408695)
- bisphenol A diglycidyl ether affects the reaction [[cobaltous chloride co-treated with lipopolysaccharide, E coli O55-B5 co-treated with Phloretin] results in increased expression of ANGPTL4 mRNA] (PMID 32408695)
- bisphenol A diglycidyl ether affects the reaction [[cobaltous chloride co-treated with Phloretin] affects the expression of ANGPTL4 mRNA] (PMID 32408695)
- [bisphenol A diglycidyl ether co-treated with Phlorhizin] promotes the reaction [[cobaltous chloride co-treated with lipopolysaccharide, E coli O55-B5] results in increased expression of BAD protein] (PMID 32408695)
- bisphenol A diglycidyl ether inhibits the reaction [Phloretin inhibits the reaction [[cobaltous chloride co-treated with lipopolysaccharide, E coli O55-B5] results in increased expression of BAD protein]] (PMID 32408695)
- bisphenol A diglycidyl ether promotes the reaction [[cobaltous chloride co-treated with lipopolysaccharide, E coli O55-B5] results in increased expression of BAD protein] (PMID 32408695)
- [bisphenol A diglycidyl ether co-treated with Phlorhizin] promotes the reaction [[cobaltous chloride co-treated with lipopolysaccharide, E coli O55-B5] results in decreased expression of BCL2L1 protein] (PMID 32408695)
- bisphenol A diglycidyl ether inhibits the reaction [Phloretin inhibits the reaction [[cobaltous chloride co-treated with lipopolysaccharide, E coli O55-B5] results in decreased expression of BCL2L1 protein]] (PMID 32408695)
- bisphenol A diglycidyl ether promotes the reaction [[cobaltous chloride co-treated with lipopolysaccharide, E coli O55-B5] results in decreased expression of BCL2L1 protein] (PMID 32408695)
- bisphenol A diglycidyl ether inhibits the reaction [Dexamethasone results in decreased expression of BGLAP mRNA] (PMID 31709877)
- bisphenol A diglycidyl ether inhibits the reaction [Dexamethasone results in decreased expression of BGLAP protein] (PMID 31709877)
- bisphenol A diglycidyl ether affects the reaction [[cobaltous chloride co-treated with lipopolysaccharide, E coli O55-B5 co-treated with Phloretin] results in increased expression of CCL2 mRNA] (PMID 32408695)
- bisphenol A diglycidyl ether affects the reaction [[cobaltous chloride co-treated with Phloretin] affects the expression of CCL2 mRNA] (PMID 32408695)
- bisphenol A diglycidyl ether affects the reaction [[cobaltous chloride co-treated with Phlorhizin] affects the expression of CCL2 mRNA] (PMID 32408695)
- bisphenol A diglycidyl ether affects the reaction [[lipopolysaccharide, E coli O55-B5 co-treated with Phloretin] affects the expression of CCL2 mRNA] (PMID 32408695)
- bisphenol A diglycidyl ether affects the reaction [[lipopolysaccharide, E coli O55-B5 co-treated with Phlorhizin] affects the expression of CCL2 mRNA] (PMID 32408695)
- bisphenol A diglycidyl ether inhibits the reaction [butylparaben results in increased expression of CEBPA mRNA] (PMID 22956630)
- bisphenol A diglycidyl ether inhibits the reaction [Dexamethasone results in increased expression of FABP4 mRNA] (PMID 31709877)
- bisphenol A diglycidyl ether affects the reaction [[cobaltous chloride co-treated with lipopolysaccharide, E coli O55-B5 co-treated with Phloretin] results in increased expression of HIF1A mRNA] (PMID 32408695)
- bisphenol A diglycidyl ether inhibits the reaction [15-deoxy-delta(12,14)-prostaglandin J2 results in decreased secretion of IFNG protein] (PMID 16844232)
- bisphenol A diglycidyl ether inhibits the reaction [ciglitazone results in decreased secretion of IFNG protein] (PMID 16844232)
- bisphenol A diglycidyl ether results in decreased expression of and results in decreased secretion of IFNG protein (PMID 16091293)
- bisphenol A diglycidyl ether affects the reaction [[cobaltous chloride co-treated with lipopolysaccharide, E coli O55-B5 co-treated with Phloretin] results in increased expression of IL1B mRNA] (PMID 32408695)
- bisphenol A diglycidyl ether affects the reaction [[cobaltous chloride co-treated with Phloretin] affects the expression of IL1B mRNA] (PMID 32408695)
- bisphenol A diglycidyl ether affects the reaction [[cobaltous chloride co-treated with Phlorhizin] affects the expression of IL1B mRNA] (PMID 32408695)
- bisphenol A diglycidyl ether affects the reaction [[lipopolysaccharide, E coli O55-B5 co-treated with Phloretin] affects the expression of IL1B mRNA] (PMID 32408695)
- bisphenol A diglycidyl ether affects the reaction [[cobaltous chloride co-treated with lipopolysaccharide, E coli O55-B5 co-treated with Phloretin] results in increased expression of IL6 mRNA] (PMID 32408695)
- bisphenol A diglycidyl ether affects the reaction [[cobaltous chloride co-treated with Phloretin] affects the expression of IL6 mRNA] (PMID 32408695)
- bisphenol A diglycidyl ether affects the reaction [[cobaltous chloride co-treated with Phlorhizin] affects the expression of IL6 mRNA] (PMID 32408695)
- bisphenol A diglycidyl ether affects the reaction [[lipopolysaccharide, E coli O55-B5 co-treated with Phloretin] affects the expression of IL6 mRNA] (PMID 32408695)
- bisphenol A diglycidyl ether affects the reaction [[lipopolysaccharide, E coli O55-B5 co-treated with Phlorhizin] affects the expression of IL6 mRNA] (PMID 32408695)
- bisphenol A diglycidyl ether inhibits the reaction [Phloretin inhibits the reaction [[cobaltous chloride co-treated with lipopolysaccharide, E coli O55-B5] results in increased secretion of IL6 protein]] (PMID 32408695)
- bisphenol A diglycidyl ether affects the reaction [[cobaltous chloride co-treated with lipopolysaccharide, E coli O55-B5 co-treated with Phloretin] results in increased expression of LEP mRNA] (PMID 32408695)
- bisphenol A diglycidyl ether affects the reaction [[cobaltous chloride co-treated with Phloretin] affects the expression of LEP mRNA] (PMID 32408695)
- bisphenol A diglycidyl ether affects the reaction [[cobaltous chloride co-treated with Phlorhizin] affects the expression of LEP mRNA] (PMID 32408695)
- bisphenol A diglycidyl ether affects the reaction [[lipopolysaccharide, E coli O55-B5 co-treated with Phloretin] affects the expression of LEP mRNA] (PMID 32408695)
- [bisphenol A diglycidyl ether co-treated with cobaltous chloride] affects the expression of LEP mRNA (PMID 32408695)
- [bisphenol A diglycidyl ether co-treated with lipopolysaccharide, E coli O55-B5] affects the expression of LEP mRNA (PMID 32408695)
- [bisphenol A diglycidyl ether co-treated with lipopolysaccharide, E coli O55-B5 co-treated with Phlorhizin] affects the expression of LEP mRNA (PMID 32408695)
- bisphenol A diglycidyl ether inhibits the reaction [15-deoxy-delta(12,14)-prostaglandin J2 inhibits the reaction [LIF protein results in increased expression of STAT3 protein]] (PMID 19922793)
- bisphenol A diglycidyl ether inhibits the reaction [15-deoxy-delta(12,14)-prostaglandin J2 inhibits the reaction [LIF protein results in increased phosphorylation of STAT3 protein]] (PMID 19922793)
- bisphenol A diglycidyl ether inhibits the reaction [ciglitazone inhibits the reaction [LIF protein results in increased expression of STAT3 protein]] (PMID 19922793)
- bisphenol A diglycidyl ether inhibits the reaction [ciglitazone inhibits the reaction [LIF protein results in increased phosphorylation of STAT3 protein]] (PMID 19922793)
- bisphenol A diglycidyl ether inhibits the reaction [Lisinopril inhibits the reaction [Streptozocin results in increased activity of MPO protein]] (PMID 23060470)
- bisphenol A diglycidyl ether inhibits the reaction [Telmisartan inhibits the reaction [Streptozocin results in increased activity of MPO protein]] (PMID 23060470)
- bisphenol A diglycidyl ether affects the reaction [[cobaltous chloride co-treated with lipopolysaccharide, E coli O55-B5 co-treated with Phloretin] results in increased expression of NFKB1 mRNA] (PMID 32408695)
- bisphenol A diglycidyl ether affects the reaction [[cobaltous chloride co-treated with Phloretin] affects the expression of NFKB1 mRNA] (PMID 32408695)
- [bisphenol A diglycidyl ether co-treated with cobaltous chloride] affects the expression of NFKB1 mRNA (PMID 32408695)
- [Phlorhizin co-treated with bisphenol A diglycidyl ether co-treated with cobaltous chloride] affects the expression of NFKB1 mRNA (PMID 32408695)
- bisphenol A diglycidyl ether promotes the reaction [Dexamethasone binds to NR3C1 protein] (PMID 15187150)
- NR4A1 protein promotes the reaction [bisphenol A diglycidyl ether affects the abundance of Progesterone] (PMID 18525235)
- [bisphenol A diglycidyl ether co-treated with Cytarabine] results in decreased expression of NRP1 mRNA (PMID 23264188)
- bisphenol A diglycidyl ether inhibits the reaction [Rosiglitazone results in increased expression of PNPLA2 mRNA] (PMID 18643838)
- bisphenol A diglycidyl ether affects the reaction [[cobaltous chloride co-treated with Phloretin] affects the expression of PPARG mRNA] (PMID 32408695)
- bisphenol A diglycidyl ether binds to and results in decreased activity of PPARG protein (PMID 15187150, 18272184, 18643838)
- bisphenol A diglycidyl ether binds to and results in increased activity of PPARG protein (PMID 11991651)
- bisphenol A diglycidyl ether inhibits the reaction [butylparaben results in increased expression of PPARG mRNA] (PMID 22956630)
- bisphenol A diglycidyl ether inhibits the reaction [Cytarabine results in increased expression of PPARG mRNA] (PMID 23264188)
- bisphenol A diglycidyl ether inhibits the reaction [Dexamethasone results in increased expression of PPARG mRNA] (PMID 31709877)
- bisphenol A diglycidyl ether inhibits the reaction [Dexamethasone results in increased expression of PPARG protein] (PMID 31709877)
- bisphenol A diglycidyl ether inhibits the reaction [Eugenol analog binds to and results in increased activity of PPARG protein] (PMID 20064974)
- bisphenol A diglycidyl ether inhibits the reaction [magnolol binds to and results in increased activity of PPARG protein] (PMID 20064974)
- bisphenol A diglycidyl ether inhibits the reaction [Phloretin inhibits the reaction [[cobaltous chloride co-treated with lipopolysaccharide, E coli O55-B5] results in increased phosphorylation of RELA protein]] (PMID 32408695)
- bisphenol A diglycidyl ether inhibits the reaction [Dexamethasone results in decreased expression of RUNX2 mRNA] (PMID 31709877)
- bisphenol A diglycidyl ether inhibits the reaction [Dexamethasone results in decreased expression of RUNX2 protein] (PMID 31709877)
- bisphenol A diglycidyl ether inhibits the reaction [Cytarabine results in increased expression of TFAP2A mRNA] (PMID 23264188)
- bisphenol A diglycidyl ether inhibits the reaction [[Alitretinoin co-treated with 15-deoxy-delta(12,14)-prostaglandin J2] results in decreased expression of TGFB1 mRNA] (PMID 16611854)
- bisphenol A diglycidyl ether affects the reaction [[cobaltous chloride co-treated with lipopolysaccharide, E coli O55-B5 co-treated with Phloretin] results in increased expression of TNF mRNA] (PMID 32408695)
- bisphenol A diglycidyl ether inhibits the reaction [Lipopolysaccharides results in increased expression of TNF protein] (PMID 11991651)
- bisphenol A diglycidyl ether affects the reaction [[cobaltous chloride co-treated with lipopolysaccharide, E coli O55-B5 co-treated with Phloretin] results in increased expression of VEGFA mRNA] (PMID 32408695)
- bisphenol A diglycidyl ether affects the reaction [[cobaltous chloride co-treated with lipopolysaccharide, E coli O55-B5 co-treated with Phlorhizin] results in increased expression of VEGFA mRNA] (PMID 32408695)
- bisphenol A diglycidyl ether affects the reaction [[cobaltous chloride co-treated with Phloretin] affects the expression of VEGFA mRNA] (PMID 32408695)
- bisphenol A diglycidyl ether affects the reaction [[cobaltous chloride co-treated with Phlorhizin] affects the expression of VEGFA mRNA] (PMID 32408695)
- bisphenol A diglycidyl ether inhibits the reaction [1-(methylimino-N-oxy)-6-(2-morpholinoethoxy)-3-phenyl-1H-indene-2-carboxylic acid ethyl ester results in decreased susceptibility to VEGFA protein] (PMID 21769449)
- bisphenol A diglycidyl ether inhibits the reaction [Phloretin promotes the reaction [[cobaltous chloride co-treated with lipopolysaccharide, E coli O55-B5] results in increased secretion of VEGFA protein]] (PMID 32408695)

Effects on cell and tissue processes:
- bisphenol A diglycidyl ether inhibits the reaction [Dexamethasone results in increased adipose tissue development], in Bone Marrow (PMID 31709877)
- bisphenol A diglycidyl ether inhibits the reaction [Dexamethasone results in decreased bone mineralization], in Femur (PMID 31709877)
- bisphenol A diglycidyl ether affects brain development, in Cerebral Cortex (PMID 32142877)
- bisphenol A diglycidyl ether inhibits the reaction [Plant Extracts inhibits the reaction [Aluminum Chloride results in increased detection of oxidative stress]], in Brain (PMID 25940660)
- bisphenol A diglycidyl ether affects DNA methylation on cytosine, in Fetus, Germ Cells (PMID 36464114)
- [bisphenol A diglycidyl ether affects DNA methylation on cytosine] which results in increased abundance of 5-hydroxymethyl-2'-deoxycytidine, in Fetus, Germ Cells (PMID 36464114)
- bisphenol A diglycidyl ether results in increased DNA modification, in Germ Cells (PMID 36464114)
- [bisphenol A diglycidyl ether results in increased DNA modification] which results in increased abundance of 8-Hydroxy-2'-Deoxyguanosine, in Germ Cells (PMID 36464114)
- bisphenol A diglycidyl ether affects female meiosis chromosome separation, in Fetus, Oocytes (PMID 36464114)
- [bisphenol A diglycidyl ether affects oogenesis] which affects meiotic cell cycle, in Fetus, Oocytes (PMID 36464114)
- bisphenol A diglycidyl ether affects meiotic cell cycle process, in Fetus (PMID 36464114)
- [bisphenol A diglycidyl ether affects meiotic cell cycle process] which results in decreased meiotic prophase I, in Fetus, Oocytes (PMID 36464114)
- [bisphenol A diglycidyl ether affects meiotic cell cycle process] which results in increased meiotic S phase, in Fetus, Oocytes (PMID 36464114)
- bisphenol A diglycidyl ether results in decreased neurogenesis, in Lateral Ventricles (PMID 32142877)
- bisphenol A diglycidyl ether affects oogenesis, in Fetus (PMID 36464114)
- bisphenol A diglycidyl ether affects ovarian follicle development, in Fetus, Ovarian Follicle (PMID 36464114)
- bisphenol A diglycidyl ether results in decreased response to lipid, in Hematopoietic System (PMID 29305999)
- [bisphenol A diglycidyl ether results in decreased response to lipid] which results in decreased susceptibility to Dietary Fats, in Hematopoietic System (PMID 29305999)
- bisphenol A diglycidyl ether affects RNA splicing, in Fetus (PMID 36464114)
